Air Pollutants (part 16 of 72)
Homo sapiens, Comparative Toxicogenomics Database, MeSH D000393

- [Air Pollutants results in increased abundance of [Acrolein co-treated with methacrylaldehyde co-treated with alpha-pinene co-treated with Ozone]] which results in increased expression of DDOST mRNA (PMID 32699268)
- [Air Pollutants results in increased abundance of Particulate Matter] which results in decreased expression of DDR1 mRNA (PMID 38156290)
- [Air Pollutants results in increased abundance of Particulate Matter analog] which results in increased expression of DDR2 mRNA (PMID 38156290)
- [Air Pollutants results in increased abundance of Particulate Matter] which results in increased expression of DDR2 mRNA (PMID 38156290)
- [Air Pollutants results in increased abundance of Particulate Matter] which results in decreased expression of DDT mRNA (PMID 38156290)
- [Smoke results in increased abundance of Air Pollutants] which results in decreased expression of DDT mRNA (PMID 38245732)
- [Air Pollutants results in increased abundance of Particulate Matter] which results in decreased expression of DDX1 mRNA (PMID 37586242)
- [Air Pollutants results in increased abundance of [Acrolein co-treated with methacrylaldehyde co-treated with alpha-pinene co-treated with Ozone]] which results in increased expression of DDX10 mRNA (PMID 32699268)
- [Air Pollutants results in increased abundance of Particulate Matter] which results in increased expression of DDX11 mRNA (PMID 37586242)
- [Air Pollutants results in increased abundance of Particulate Matter] which results in decreased expression of DDX11L10 mRNA (PMID 38200189)
- [Air Pollutants results in increased abundance of [Acrolein co-treated with methacrylaldehyde co-treated with alpha-pinene co-treated with Ozone]] which results in decreased expression of and results in increased oxidation of DDX17 mRNA (PMID 32699268)
- [Air Pollutants results in increased abundance of Particulate Matter] which results in increased expression of DDX17 mRNA (PMID 37586242)
- [Air Pollutants results in increased abundance of Ozone] which affects the expression of DDX19B mRNA (PMID 35430440)
- [Air Pollutants results in increased abundance of Particulate Matter] which results in decreased expression of DDX20 mRNA (PMID 37586242)
- [Air Pollutants results in increased abundance of Particulate Matter] which results in decreased expression of DDX21 mRNA (PMID 37586242)
- [Air Pollutants results in increased abundance of [Acrolein co-treated with methacrylaldehyde co-treated with alpha-pinene co-treated with Ozone]] which results in increased oxidation of DDX23 mRNA (PMID 32699268)
- [Air Pollutants results in increased abundance of Particulate Matter] which results in decreased expression of DDX23 mRNA (PMID 37586242)
- [Air Pollutants results in increased abundance of Ozone] which affects the expression of DDX24 mRNA (PMID 35430440)
- [Smoke results in increased abundance of Air Pollutants] which results in increased expression of DDX39A mRNA (PMID 38245732)
- [Air Pollutants results in increased abundance of [Acrolein co-treated with methacrylaldehyde co-treated with alpha-pinene co-treated with Ozone]] which affects the expression of and affects the oxidation of DDX3X mRNA (PMID 32699268)
- [Air Pollutants results in increased abundance of [Acrolein co-treated with methacrylaldehyde co-treated with alpha-pinene co-treated with Ozone]] which results in increased oxidation of DDX41 mRNA (PMID 32699268)
- [Air Pollutants results in increased abundance of [Acrolein co-treated with methacrylaldehyde co-treated with alpha-pinene co-treated with Ozone]] which results in increased oxidation of DDX42 mRNA (PMID 32699268)
- [Air Pollutants results in increased abundance of [Acrolein co-treated with methacrylaldehyde co-treated with alpha-pinene co-treated with Ozone]] which results in increased oxidation of DDX46 mRNA (PMID 32699268)
- [Air Pollutants results in increased abundance of Particulate Matter] which results in decreased expression of DDX46 mRNA (PMID 37586242)
- [[Coal results in increased abundance of Smoke] which results in increased abundance of Air Pollutants] which results in decreased expression of DDX47 mRNA (PMID 26468118)
- [Air Pollutants results in increased abundance of [Acrolein co-treated with methacrylaldehyde co-treated with alpha-pinene co-treated with Ozone]] which affects the expression of and affects the oxidation of DDX5 mRNA (PMID 32699268)
- [Air Pollutants results in increased abundance of Particulate Matter] which results in decreased expression of DDX52 mRNA (PMID 37586242)
- [Air Pollutants results in increased abundance of Ozone] which affects the expression of DDX54 mRNA (PMID 35430440)
- [Air Pollutants results in increased abundance of [Acrolein co-treated with methacrylaldehyde co-treated with alpha-pinene co-treated with Ozone]] which results in increased oxidation of DDX55 mRNA (PMID 32699268)
- [Air Pollutants results in increased abundance of Particulate Matter] which results in decreased expression of DDX55 mRNA (PMID 37586242)
- [Air Pollutants results in increased abundance of [Acrolein co-treated with methacrylaldehyde co-treated with alpha-pinene co-treated with Ozone]] which results in increased oxidation of DDX56 mRNA (PMID 32699268)
- [Air Pollutants results in increased abundance of Particulate Matter] which results in increased expression of DDX59-AS1 mRNA (PMID 38156290)
- [Air Pollutants results in increased abundance of Particulate Matter] which results in decreased expression of DDX60 mRNA (PMID 37586242)
- [Smoke results in increased abundance of Air Pollutants] which results in decreased expression of DDX60 mRNA (PMID 38245732)
- [Air Pollutants results in increased abundance of Ozone] which affects the expression of DEAF1 mRNA (PMID 35430440)
- [Air Pollutants results in increased abundance of Particulate Matter] which results in decreased expression of DECR1 mRNA (PMID 37586242)
- [Air Pollutants results in increased abundance of Ozone] which affects the expression of DEDD2 mRNA (PMID 35430440)
- [Air Pollutants results in increased abundance of Ozone] which affects the expression of DEF6 mRNA (PMID 35430440)
- [Air Pollutants results in increased abundance of Particulate Matter] which results in increased expression of DEF6 mRNA (PMID 37586242)
- [Air Pollutants results in increased abundance of Ozone] which affects the expression of DEF8 mRNA (PMID 35430440)
- [Air Pollutants results in increased abundance of Particulate Matter] which results in decreased expression of DEFA3 mRNA (PMID 38200189)
- [Smoke results in increased abundance of Air Pollutants] which results in decreased expression of DEFB1 mRNA (PMID 38245732)
- [Air Pollutants results in increased abundance of Particulate Matter] which results in increased expression of DEFB103B mRNA (PMID 25847963)
- [Air Pollutants results in increased abundance of Particulate Matter] which affects the expression of DEFB4A protein (PMID 25847963)
- [Smoke results in increased abundance of Air Pollutants] which results in decreased expression of DEFB4A mRNA (PMID 38245732)
- [Smoke results in increased abundance of Air Pollutants] which results in decreased expression of DEFB4B mRNA (PMID 38245732)
- [Air Pollutants results in increased abundance of Particulate Matter] which results in decreased expression of DEGS1 mRNA (PMID 37586242)
- [Smoke results in increased abundance of Air Pollutants] which results in increased expression of DEGS2 mRNA (PMID 38245732)
- [Air Pollutants results in increased abundance of Particulate Matter] which results in decreased expression of DEK mRNA (PMID 37586242)
- [Air Pollutants results in increased abundance of Particulate Matter] which results in increased expression of DENND1C mRNA (PMID 37586242)
- [Air Pollutants results in increased abundance of Particulate Matter] which results in decreased expression of DENND2B mRNA (PMID 38156290)
- [Air Pollutants results in increased abundance of Ozone] which affects the expression of DENND2D mRNA (PMID 35430440)
- [Air Pollutants results in increased abundance of Particulate Matter] which results in increased expression of DENND2D mRNA (PMID 38156290)
- [Air Pollutants results in increased abundance of [Acrolein co-treated with methacrylaldehyde co-treated with alpha-pinene co-treated with Ozone]] which results in increased oxidation of DENND3 mRNA (PMID 32699268)
- [Air Pollutants results in increased abundance of Nitrogen Dioxide] which affects the methylation of DENND3 gene (PMID 38723642)
- [Air Pollutants results in increased abundance of Ozone] which affects the expression of DENND3 mRNA (PMID 35430440)
- [Air Pollutants results in increased abundance of Particulate Matter] which affects the methylation of DENND3 gene (PMID 38723642)
- [Air Pollutants results in increased abundance of Ozone] which affects the expression of DENND4B mRNA (PMID 35430440)
- [Air Pollutants results in increased abundance of Ozone] which affects the expression of DENND5A mRNA (PMID 35430440)
- [Air Pollutants results in increased abundance of Particulate Matter] which results in decreased expression of DENND5A mRNA (PMID 37586242)
- [Air Pollutants results in increased abundance of Particulate Matter] which results in decreased expression of DENND6A mRNA (PMID 37586242)
- [Smoke results in increased abundance of Air Pollutants] which results in increased expression of DENND6B mRNA (PMID 38245732)
- [Air Pollutants results in increased abundance of Particulate Matter] which results in decreased expression of DEPDC1 mRNA (PMID 37586242)
- [Air Pollutants results in increased abundance of Particulate Matter] which results in decreased expression of DEPDC1B mRNA (PMID 37586242, 38156290)
- [Air Pollutants results in increased abundance of Particulate Matter] which results in decreased expression of DEPDC5 mRNA (PMID 38156290)
- [Air Pollutants results in increased abundance of Particulate Matter] which results in decreased expression of DEPDC7 mRNA (PMID 37586242)
- [Air Pollutants results in increased abundance of Particulate Matter] which results in decreased expression of DEPP1 mRNA (PMID 38156290)
- [Air Pollutants results in increased abundance of Particulate Matter] which results in decreased expression of DERA mRNA (PMID 37586242)
- [Air Pollutants results in increased abundance of Particulate Matter] which results in decreased expression of DERL2 mRNA (PMID 37586242)
- [[Coal results in increased abundance of Smoke] which results in increased abundance of Air Pollutants] which results in decreased expression of DERL2 mRNA (PMID 26468118)
- [Smoke results in increased abundance of Air Pollutants] which results in increased expression of DERL3 mRNA (PMID 38245732)
- [Air Pollutants results in increased abundance of [Acrolein co-treated with methacrylaldehyde co-treated with alpha-pinene co-treated with Ozone]] which results in decreased expression of DET1 mRNA (PMID 32699268)
- [Air Pollutants results in increased abundance of Particulate Matter] which results in decreased expression of DET1 mRNA (PMID 37586242)
- [Air Pollutants results in increased abundance of [Acrolein co-treated with methacrylaldehyde co-treated with alpha-pinene co-treated with Ozone]] which results in decreased expression of DEXI mRNA (PMID 32699268)
- [Air Pollutants results in increased abundance of Particulate Matter] which results in increased expression of DFFA mRNA (PMID 38156290)
- [Air Pollutants results in increased abundance of Particulate Matter] which results in decreased expression of DFFB mRNA (PMID 37586242)
- [Air Pollutants results in increased abundance of Ozone] which affects the expression of DGAT1 mRNA (PMID 35430440)
- [Air Pollutants results in increased abundance of [Acrolein co-treated with methacrylaldehyde co-treated with alpha-pinene co-treated with Ozone]] which results in increased oxidation of DGCR8 mRNA (PMID 32699268)
- [DGCR8 gene SNP affects the susceptibility to [Air Pollutants results in increased abundance of Sulfates]] which affects the expression of MIR1-1 (PMID 24257509)
- [DGCR8 gene SNP affects the susceptibility to [Air Pollutants results in increased abundance of Sulfates]] which affects the expression of MIR135A1 (PMID 24257509)
- [Air Pollutants results in increased abundance of [Acrolein co-treated with methacrylaldehyde co-treated with alpha-pinene co-treated with Ozone]] which results in increased oxidation of DGKA mRNA (PMID 32699268)
- [Air Pollutants results in increased abundance of Particulate Matter] which results in increased expression of DGKA mRNA (PMID 37586242)
- [Air Pollutants results in increased abundance of Particulate Matter] which results in increased expression of DGKE mRNA (PMID 38156290)
- [Air Pollutants results in increased abundance of [Acrolein co-treated with methacrylaldehyde co-treated with alpha-pinene co-treated with Ozone]] which results in decreased expression of DGKH mRNA (PMID 32699268)
- [Smoke results in increased abundance of Air Pollutants] which affects the expression of DGKH mRNA (PMID 38245732)
- [Air Pollutants results in increased abundance of Ozone] which affects the expression of DGKQ mRNA (PMID 35430440)
- [Air Pollutants results in increased abundance of Particulate Matter] which results in increased expression of DGKQ mRNA (PMID 38156290)
- [Air Pollutants results in increased abundance of [Acrolein co-treated with methacrylaldehyde co-treated with alpha-pinene co-treated with Ozone]] which results in decreased expression of and results in increased oxidation of DGLUCY mRNA (PMID 32699268)
- [Air Pollutants results in increased abundance of [Acrolein co-treated with methacrylaldehyde co-treated with alpha-pinene co-treated with Ozone]] which results in increased oxidation of DHCR24 mRNA (PMID 32699268)
- [Air Pollutants results in increased abundance of Particulate Matter] which results in decreased expression of DHCR24 mRNA (PMID 38156290)
- [Smoke results in increased abundance of Air Pollutants] which results in decreased expression of DHCR24 mRNA (PMID 38245732)
- [Smoke results in increased abundance of Air Pollutants] which results in increased expression of DHCR7 mRNA (PMID 38245732)
- [Air Pollutants results in increased abundance of Ozone] which affects the expression of DHDDS mRNA (PMID 35430440)
- [Air Pollutants results in increased abundance of Particulate Matter] which results in increased expression of DHDH mRNA (PMID 38156290)
- [Air Pollutants results in increased abundance of Particulate Matter] which results in decreased expression of DHFR mRNA (PMID 37586242)
- [Air Pollutants results in increased abundance of [Acrolein co-treated with methacrylaldehyde co-treated with alpha-pinene co-treated with Ozone]] which results in increased expression of DHPS mRNA (PMID 32699268)
- [Air Pollutants results in increased abundance of Particulate Matter] which results in decreased expression of DHRS13 mRNA (PMID 38156290)
- [Air Pollutants results in increased abundance of Particulate Matter analog] which results in increased expression of DHRS2 mRNA (PMID 38156290)
- [Air Pollutants results in increased abundance of Particulate Matter] which results in increased expression of DHRS2 mRNA (PMID 38156290)
- [Air Pollutants results in increased abundance of Particulate Matter analog] which results in decreased expression of DHRS3 mRNA (PMID 38156290)
- [Smoke results in increased abundance of Air Pollutants] which results in increased expression of DHRS7B mRNA (PMID 38245732)
- [Air Pollutants results in increased abundance of Ozone] which affects the expression of DHRSX mRNA (PMID 35430440)
- [Air Pollutants results in increased abundance of Particulate Matter] which results in decreased expression of DHX15 mRNA (PMID 37586242)
- [Air Pollutants results in increased abundance of Ozone] which affects the expression of DHX16 mRNA (PMID 35430440)
- [Air Pollutants results in increased abundance of Particulate Matter] which results in decreased expression of DHX29 mRNA (PMID 37586242)
- [Air Pollutants results in increased abundance of [Acrolein co-treated with methacrylaldehyde co-treated with alpha-pinene co-treated with Ozone]] which results in increased oxidation of DHX30 mRNA (PMID 32699268)
- [Air Pollutants results in increased abundance of Particulate Matter] which results in decreased expression of DHX33 mRNA (PMID 37586242)
- [Air Pollutants results in increased abundance of Ozone] which affects the expression of DHX34 mRNA (PMID 35430440)
- [Air Pollutants results in increased abundance of Ozone] which affects the expression of DHX40 mRNA (PMID 35430440)
- [Air Pollutants results in increased abundance of Particulate Matter] which results in decreased expression of DHX40 mRNA (PMID 37586242)
- [Air Pollutants results in increased abundance of Ozone] which affects the expression of DHX57 mRNA (PMID 35430440)
- [Air Pollutants results in increased abundance of [Acrolein co-treated with methacrylaldehyde co-treated with alpha-pinene co-treated with Ozone]] which results in increased oxidation of DHX9 mRNA (PMID 32699268)
- [Air Pollutants results in increased abundance of Ozone] which affects the expression of DHX9 mRNA (PMID 35430440)
- [Air Pollutants results in increased abundance of Particulate Matter] which results in decreased expression of DIABLO mRNA (PMID 35653832)
- [Air Pollutants results in increased abundance of Particulate Matter] which results in decreased expression of DIAPH3 mRNA (PMID 37586242)
- [Smoke results in increased abundance of Air Pollutants] which results in increased expression of DICER1-AS1 mRNA (PMID 38245732)
- [Air Pollutants results in increased abundance of Ozone] which affects the expression of DIMT1 mRNA (PMID 35430440)
- [Air Pollutants results in increased abundance of Particulate Matter] which results in decreased expression of DIMT1 mRNA (PMID 37586242)
- [Air Pollutants results in increased abundance of Particulate Matter] which results in decreased expression of DIO2 mRNA (PMID 36685853)
- [Air Pollutants results in increased abundance of Ozone] which affects the expression of DIP2B mRNA (PMID 35430440)
- [Air Pollutants results in increased abundance of Particulate Matter] which results in decreased expression of DIPK1A mRNA (PMID 38156290)
- [Air Pollutants results in increased abundance of Particulate Matter] which results in decreased expression of DIPK1B mRNA (PMID 38156290)
- [Air Pollutants results in increased abundance of Nitrogen Dioxide] which affects the methylation of DIRAS3 gene (PMID 38723642)
- [Air Pollutants results in increased abundance of Particulate Matter] which affects the methylation of DIRAS3 gene (PMID 38723642)
- [Air Pollutants results in increased abundance of Particulate Matter] which results in decreased expression of DIS3 mRNA (PMID 37586242)
- [Air Pollutants results in increased abundance of Particulate Matter] which results in decreased expression of DIS3L mRNA (PMID 37586242)
- [Air Pollutants results in increased abundance of [Acrolein co-treated with methacrylaldehyde co-treated with alpha-pinene co-treated with Ozone]] which results in increased expression of DIS3L2 mRNA (PMID 32699268)
- [Air Pollutants results in increased abundance of Particulate Matter] which results in decreased expression of DISP2 mRNA (PMID 38156290)
- [Air Pollutants results in increased abundance of Particulate Matter analog] which results in decreased expression of DKK1 mRNA (PMID 38156290)
- [Air Pollutants results in increased abundance of Particulate Matter] which results in decreased expression of DKK1 mRNA (PMID 37586242, 38156290)
- [Air Pollutants results in increased abundance of [Acrolein co-treated with methacrylaldehyde co-treated with alpha-pinene co-treated with Ozone]] which results in increased oxidation of DKK3 mRNA (PMID 32699268)
- [Air Pollutants results in increased abundance of Particulate Matter] which results in decreased expression of DKK3 mRNA (PMID 37586242)
- [Air Pollutants results in increased abundance of [Benzo(a)pyrene co-treated with ceric oxide]] which results in decreased expression of DKK4 protein (PMID 36982514)
- [Air Pollutants results in increased abundance of Particulate Matter] which results in decreased expression of DLAT mRNA (PMID 37586242)
- [Air Pollutants results in increased abundance of [Acrolein co-treated with methacrylaldehyde co-treated with alpha-pinene co-treated with Ozone]] which results in increased oxidation of DLC1 mRNA (PMID 32699268)
- [Air Pollutants results in increased abundance of Particulate Matter] which results in increased expression of DLC1 mRNA (PMID 38156290)
- [Air Pollutants results in increased abundance of [Acrolein co-treated with methacrylaldehyde co-treated with alpha-pinene co-treated with Ozone]] which results in increased expression of DLD mRNA (PMID 32699268)
- [Air Pollutants results in increased abundance of Particulate Matter] which results in decreased expression of DLD mRNA (PMID 37586242)
- [Air Pollutants results in increased abundance of Particulate Matter] which results in decreased expression of DLEU1 mRNA (PMID 37586242)
- [Smoke results in increased abundance of Air Pollutants] which results in increased expression of DLG5-AS1 mRNA (PMID 38245732)
- [Air Pollutants results in increased abundance of Particulate Matter] which affects the methylation of DLGAP2 gene (PMID 35835166)
- [Air Pollutants results in increased abundance of Particulate Matter] which results in decreased expression of DLGAP5 mRNA (PMID 37586242, 38156290)
- [Air Pollutants results in increased abundance of Particulate Matter analog] which results in decreased expression of DLK2 mRNA (PMID 38156290)
- [Air Pollutants results in increased abundance of Particulate Matter] which results in decreased expression of DLK2 mRNA (PMID 38156290)
- [Air Pollutants results in increased abundance of Particulate Matter analog] which results in decreased expression of DLL1 mRNA (PMID 38156290)
- [Air Pollutants results in increased abundance of Particulate Matter] which results in decreased expression of DLL1 mRNA (PMID 38156290)
- [Air Pollutants results in increased abundance of Particulate Matter] which results in decreased expression of DLX4 mRNA (PMID 38156290)
- [Air Pollutants results in increased abundance of [Acrolein co-treated with methacrylaldehyde co-treated with alpha-pinene co-treated with Ozone]] which results in decreased expression of DMBT1 mRNA (PMID 32699268)
- [Air Pollutants results in increased abundance of Particulate Matter] which results in increased expression of DMBX1 mRNA (PMID 37586242)
- [Air Pollutants results in increased abundance of Particulate Matter] which results in increased expression of DMC1 mRNA (PMID 38156290)
- [Air Pollutants results in increased abundance of Particulate Matter] which results in decreased expression of DMD mRNA (PMID 38156290)
- [Air Pollutants results in increased abundance of Particulate Matter] which results in increased expression of DMGDH mRNA (PMID 38156290)
- [Air Pollutants results in increased abundance of Particulate Matter analog] which results in decreased expression of DMPK mRNA (PMID 38156290)
- [Air Pollutants results in increased abundance of Particulate Matter] which results in increased expression of DMPK mRNA (PMID 37586242)
- [Air Pollutants results in increased abundance of Particulate Matter] which results in increased expression of DMRTA1 mRNA (PMID 37586242)
- [Air Pollutants results in increased abundance of [Acrolein co-treated with methacrylaldehyde co-treated with alpha-pinene co-treated with Ozone]] which results in increased oxidation of DMRTA2 mRNA (PMID 32699268)
- [Air Pollutants results in increased abundance of Particulate Matter] which results in increased expression of DMRTA2 mRNA (PMID 38156290)
- [Air Pollutants results in increased abundance of Particulate Matter] which results in increased expression of DMTN mRNA (PMID 37586242, 38200189)
- [Smoke results in increased abundance of Air Pollutants] which results in decreased expression of DMXL1 mRNA (PMID 38245732)
- [Air Pollutants results in increased abundance of Particulate Matter] which results in decreased expression of DNA2 mRNA (PMID 37586242)
- [Smoke results in increased abundance of Air Pollutants] which results in increased expression of DNAAF1 mRNA (PMID 38245732)
- [Smoke results in increased abundance of Air Pollutants] which results in increased expression of DNAAF11 mRNA (PMID 38245732)
- [Air Pollutants results in increased abundance of Particulate Matter] which results in decreased expression of DNAAF2 mRNA (PMID 37586242)
- [Air Pollutants results in increased abundance of Particulate Matter analog] which results in decreased expression of DNAAF3 mRNA (PMID 38156290)
- [Air Pollutants results in increased abundance of Particulate Matter] which results in decreased expression of DNAAF3 mRNA (PMID 38156290)
- [Smoke results in increased abundance of Air Pollutants] which results in increased expression of DNAAF3 mRNA (PMID 38245732)
- [Air Pollutants results in increased abundance of Particulate Matter] which results in increased expression of DNAAF3-AS1 mRNA (PMID 38156290)
- [Air Pollutants results in increased abundance of Particulate Matter] which results in decreased expression of DNAAF4 mRNA (PMID 37586242)
- [Smoke results in increased abundance of Air Pollutants] which results in increased expression of DNAAF4 mRNA (PMID 38245732)
- [Smoke results in increased abundance of Air Pollutants] which results in increased expression of DNAAF4-CCPG1 mRNA (PMID 38245732)
- [Smoke results in increased abundance of Air Pollutants] which results in increased expression of DNAAF5 mRNA (PMID 38245732)
- [Smoke results in increased abundance of Air Pollutants] which results in increased expression of DNAAF6 mRNA (PMID 38245732)
- [Smoke results in increased abundance of Air Pollutants] which results in increased expression of DNAAF8 mRNA (PMID 38245732)
- [Air Pollutants results in increased abundance of Particulate Matter] which results in decreased expression of DNAAF9 mRNA (PMID 37586242)
- [Smoke results in increased abundance of Air Pollutants] which results in increased expression of DNAH10 mRNA (PMID 38245732)
- [Air Pollutants results in increased abundance of Particulate Matter analog] which results in decreased expression of DNAH11 mRNA (PMID 38156290)
- [Air Pollutants results in increased abundance of Particulate Matter] which results in decreased expression of DNAH11 mRNA (PMID 38156290)
- [Smoke results in increased abundance of Air Pollutants] which results in increased expression of DNAH11 mRNA (PMID 38245732)
- [Smoke results in increased abundance of Air Pollutants] which results in increased expression of DNAH12 mRNA (PMID 38245732)
- [Air Pollutants results in increased abundance of Particulate Matter analog] which results in increased expression of DNAH14 mRNA (PMID 38156290)
- [Air Pollutants results in increased abundance of Particulate Matter] which results in increased expression of DNAH14 mRNA (PMID 38156290)
- [Smoke results in increased abundance of Air Pollutants] which results in increased expression of DNAH3 mRNA (PMID 38245732)
- [Smoke results in increased abundance of Air Pollutants] which results in increased expression of DNAH5 mRNA (PMID 38245732)
- [Smoke results in increased abundance of Air Pollutants] which results in increased expression of DNAH6 mRNA (PMID 38245732)
- [Smoke results in increased abundance of Air Pollutants] which results in increased expression of DNAH7 mRNA (PMID 38245732)
- [Smoke results in increased abundance of Air Pollutants] which results in increased expression of DNAH9 mRNA (PMID 38245732)
- [Smoke results in increased abundance of Air Pollutants] which results in increased expression of DNAI1 mRNA (PMID 38245732)
- [Smoke results in increased abundance of Air Pollutants] which results in increased expression of DNAI2 mRNA (PMID 38245732)
- [Smoke results in increased abundance of Air Pollutants] which results in increased expression of DNAI3 mRNA (PMID 38245732)
- [Smoke results in increased abundance of Air Pollutants] which results in increased expression of DNAI4 mRNA (PMID 38245732)
- [Smoke results in increased abundance of Air Pollutants] which results in increased expression of DNAI7 mRNA (PMID 38245732)
- [Air Pollutants results in increased abundance of Particulate Matter] which results in decreased expression of DNAJA1 mRNA (PMID 37586242)
- [Air Pollutants results in increased abundance of Particulate Matter] which results in decreased expression of DNAJA2 mRNA (PMID 37586242)
- [Air Pollutants results in increased abundance of [Acrolein co-treated with methacrylaldehyde co-treated with alpha-pinene co-treated with Ozone]] which results in increased oxidation of DNAJA3 mRNA (PMID 32699268)
- [Air Pollutants results in increased abundance of Particulate Matter] which results in decreased expression of DNAJA3 mRNA (PMID 37586242)
- [Air Pollutants results in increased abundance of Particulate Matter analog] which results in increased expression of DNAJA4 mRNA (PMID 38156290)
- [Air Pollutants results in increased abundance of Particulate Matter] which results in increased expression of DNAJA4 mRNA (PMID 38156290)
- [Air Pollutants results in increased abundance of [Acrolein co-treated with methacrylaldehyde co-treated with alpha-pinene co-treated with Ozone]] which results in increased oxidation of DNAJB1 mRNA (PMID 32699268)
- [Air Pollutants results in increased abundance of Ozone] which affects the expression of DNAJB1 mRNA (PMID 35430440)
- [Smoke results in increased abundance of Air Pollutants] which results in increased expression of DNAJB13 mRNA (PMID 38245732)
- [Air Pollutants results in increased abundance of Particulate Matter] which results in decreased expression of DNAJB14 mRNA (PMID 37586242)
- [Air Pollutants results in increased abundance of Ozone] which affects the expression of DNAJB2 mRNA (PMID 35430440)
